Reactions recorded in ECMDB (Escherichia coli K-12 MG1655)

3-Hydroxybutyryl-CoA + NAD <=> Acetoacetyl-CoA + NADH + Hydrogen ion (PW_R002484)
Palmityl-CoA + electron-transfer flavoprotein => (2E)-Hexadecenoyl-CoA + Reduced electron-transfer flavoprotein (PW_R002485)
Tetradecanoyl-CoA + electron-transfer flavoprotein => (2E)-Tetradecenoyl-CoA + Reduced electron-transfer flavoprotein (PW_R002486)
Lauroyl-CoA + electron-transfer flavoprotein => (2E)-Tetradecenoyl-CoA + Reduced electron-transfer flavoprotein (PW_R002487)
(S)-3-Hydroxydodecanoyl-CoA => (2E)-Tetradecenoyl-CoA + Water (PW_R002488)
Decanoyl-CoA (n-C10:0CoA) + electron-transfer flavoprotein + Decanoyl-CoA (N-C10:0CoA) => (2E)-Decenoyl-CoA + Reduced electron-transfer flavoprotein (PW_R002489)
Octanoyl-CoA + electron-transfer flavoprotein => (2E)-Octenoyl-CoA + Reduced electron-transfer flavoprotein (PW_R002490)
Adenosine triphosphate + Biotin => Biotinyl-5'-AMP + Pyrophosphate (PW_R002491)
Biocytin + Water => Biotin + L-Lysine (PW_R002492)
Biotinyl-5'-AMP => Biotin-Carboxyl Carrying Protein (PW_R002493)
a pimeloyl-[acp] + L-Alanine => Carbon dioxide + a holo-[acyl-carrier protein] + 8-Amino-7-oxononanoate
a sulfurated [sulfur carrier] + L-Alanine => 8-Amino-7-oxononanoate + Coenzyme A + Carbon dioxide
Biotin Sulfoxide => Biotin (PW_R002500)
Biotin + Adenosine triphosphate => diphosphate + Biotinyl-5'-AMP + Pyrophosphate (PW_R002501)
Coenzyme A + 7-Methyl-3-oxo-6-octenoyl-CoA => Acetyl-CoA + 5-Methylhex-4-enoyl-CoA (PW_R002503)
NAD + 3-Hydroxy-5-methylhex-4-enoyl-CoA => NADH + Hydrogen ion + 5-Methyl-3-oxo-4-hexenoyl-CoA (PW_R002506)
Coenzyme A + 5-Methyl-3-oxo-4-hexenoyl-CoA => Acetyl-CoA + 3-Methylcrotonyl-CoA (PW_R002507)
(3S)-3-Hydroxyadipyl-CoA + NAD => 3-Oxoadipyl-CoA + NADH + Hydrogen ion (PW_R002511)
L-Glutamine + Water => L-Glutamic acid + Ammonia + L-Glutamate (PW_R002514)
N-Succinyl-2-amino-6-ketopimelate + L-Glutamic acid + L-Glutamate => N-Succinyl-L,L-2,6-diaminopimelate + Oxoglutaric acid (PW_R002530)
L-Lysine + Hydrogen ion => Cadaverine + Carbon dioxide (PW_R002534)
Acetyl-CoA + Water + Oxalacetic acid => Citric acid + Coenzyme A (PW_R002575)
Isocitric acid + NAD => Oxoglutaric acid + Carbon dioxide + NADH + Hydrogen ion (PW_R002576)
Oxoglutaric acid + NAD + Coenzyme A => Succinyl-CoA + NADH + Hydrogen ion + Carbon dioxide (PW_R002577)
Succinyl-CoA + Phosphate + Guanosine diphosphate <=> Succinic acid + Coenzyme A + Guanosine triphosphate (PW_R002578)
L-Malic acid <=> Fumaric acid + Water (PW_R002579)
L-Malic acid + NAD <=> Oxalacetic acid + NADH + Hydrogen ion (PW_R002580)
Adenosine triphosphate + Pyruvic acid + Hydrogen carbonate => Adenosine diphosphate + Phosphate + Oxalacetic acid + ADP (PW_R002581)
Succinic acid + Ubiquinone-10 + FAD <=> Fumaric acid + QH2 + FADH2 (PW_R002582)
Citric acid <=> cis-Aconitic acid + Water (PW_R002583)
cis-Aconitic acid + Water <=> Isocitric acid (PW_R002584)
Adenosine triphosphate + L-Alanine + tRNA(Ala) => Adenosine monophosphate + Pyrophosphate + L-alanyl-tRNA(Ala) (PW_R002585)
L-Alanine + Oxoglutaric acid <=> L-Glutamic acid + Pyruvic acid + L-Glutamate (PW_R002586)
L-Alanine + Glyoxylic acid <=> Glycine + Pyruvic acid (PW_R002587)
D-threo-Isocitric acid + NADP => Carbon dioxide + NADPH + Oxoglutaric acid (PW_R002591)
beta-D-Glucose 6-phosphate => Fructose 6-phosphate (PW_R002631)
L-Aspartic acid + Oxoglutaric acid => Oxalacetic acid + L-Glutamic acid + L-Glutamate (PW_R002644)
L-Aspartic acid => Fumaric acid + Ammonia (PW_R002646)
L-Glutamic acid + Adenosine triphosphate + Ammonium + L-Glutamate => L-Glutamine + Hydrogen ion + Adenosine diphosphate + Phosphate + ADP (PW_R002665)
L-Glutamic acid + Oxalacetic acid + L-Glutamate => L-Aspartic acid + Oxoglutaric acid (PW_R002667)
L-Aspartic acid => Fumaric acid + Ammonium (PW_R002668)
L-Glutamine + Oxoglutaric acid + NADPH + Hydrogen ion => 2 L-Glutamic acid + NADP + 2 L-Glutamate (PW_R002669)
L-Glutamic acid + Acetyl-CoA + L-Glutamate => Coenzyme A + Hydrogen ion + N-Acetylglutamic acid (PW_R002670)
L-Arginine + Succinyl-CoA => Coenzyme A + Hydrogen ion + N2-succinyl-L-arginine
Succinic acid semialdehyde + Water + NADP => NADPH + 2 Hydrogen ion + Succinic acid (PW_R002692)
L-ascorbate 6-phosphate + Water + L-Ascorbate 6-phosphate => 3-keto-L-gulonate 6-phosphate + 3-Keto-L-gulonate 6-phosphate
Glyceric acid + Adenosine triphosphate => Hydrogen ion + Adenosine diphosphate + 2-Phosphoglyceric acid + ADP (PW_R002728)
Tetradecanoyl-CoA + Acetyl-CoA <=> 3-Oxohexadecanoyl-CoA + Coenzyme A (PW_R002732)
Lauroyl-CoA + Acetyl-CoA => 3-Oxotetradecanoyl-CoA + Coenzyme A (PW_R002736)
Decanoyl-CoA (n-C10:0CoA) + Acetyl-CoA + Decanoyl-CoA (N-C10:0CoA) => 3-Oxododecanoyl-CoA + Coenzyme A (PW_R002738)
Octanoyl-CoA + Acetyl-CoA <=> 3-Oxodecanoyl-CoA + Coenzyme A (PW_R002741)
Acetyl-CoA + Hexanyl-CoA <=> 3-Oxooctanoyl-CoA + Coenzyme A (PW_R002744)
Acetyl-CoA + Butyryl-CoA => 3-Oxohexanoyl-CoA + Coenzyme A (PW_R002748)
3-oxoacyl-[acp] + Hydrogen ion + NADPH => NADP + (3R)-3-hydroxyacyl-[acyl-carrier protein]
DL-O-Phosphoserine + Water => Phosphate + L-Serine (PW_R002845)
AICAR => PhosphoribosylformiminoAICAR-phosphate (PW_R002868)
N-(5-phosphoribosyl)-anthranilate => 1-(o-carboxyphenylamino)-1'-deoxyribulose 5'-phosphate (PW_R002896)
1-(o-carboxyphenylamino)-1'-deoxyribulose 5'-phosphate + Hydrogen ion => Water + Carbon dioxide (PW_R002897)
1-(o-carboxyphenylamino)-1'-deoxyribulose 5'-phosphate + Hydrogen ion => Water + Carbon dioxide + (1S,2R)-1-C-(indol-3-yl)glycerol 3-phosphate (PW_R002898)
D-Erythrose 4-phosphate + Water + Phosphoenolpyruvic acid => Phosphate + 3-deoxy-D-arabino-heptulosonate-7-phosphate